MNXR171860: reaction in the MetaNetX namespace

Reaction: FADH2 + H(+) + (+)-isomalbrancheamide C = FAD + bromide + (+)-premalbrancheamide
Mass and charge balanced.
Compounds:
- FADH2 (MNXM1105762; chebi:58307), C27H33N9O15P2, charge -2, SMILES CC1=CC2=C(C=C1C)N(C[C@H](O)[C@H](O)[C@H](O)COP(=O)([O-])OP(=O)([O-])OC[C@H]1O[C@@H](N3C=NC4=C3N=CN=C4N)[C@H](O)[C@@H]1O)C1=C(N2)C(=O)NC(=O)N1
- H(+) (MNXM1; mnx:PROTON), H, charge 1, SMILES [H+]
- (+)-isomalbrancheamide C (MNXM748069; chebi:145680), C21H25BrN3O, charge 1, SMILES CC1(C)C2=C(C[C@@]34C[NH+]5CCC[C@]5(C[C@@H]13)C(=O)N4)C1=CC(Br)=CC=C1N2
- FAD (MNXM1364149; chebi:57692), C27H33N9O15P2, charge 0, SMILES CC1=CC2=C(C=C1C)N(C[C@H](O)[C@H](O)[C@H](O)COP(=O)(O)OP(=O)(O)OC[C@H]1O[C@@H](N3C=NC4=C3N=CN=C4N)[C@H](O)[C@@H]1O)C1=NC(=O)NC(=O)C1=N2
- bromide (MNXM740736; chebi:15858), Br, charge -1, SMILES [Br-]
- (+)-premalbrancheamide (MNXM748060; chebi:145658), C21H26N3O, charge 1, SMILES CC1(C)C2=C(C[C@@]34C[NH+]5CCC[C@]5(C[C@@H]13)C(=O)N4)C1=CC=CC=C1N2

The same reaction in each source database:
- Rhea 62724: (+)-premalbrancheamide + bromide + FADH2 + O2 = (+)-isomalbrancheamide C + FAD + 2 H2O
